Decrease, Photosystem II efficiency
Key event 1862, AOP-Wiki

Level of organisation: Cellular
Upstream events: Increase, Reactive oxygen species; Increase, Oxygen-evolving complex damage; Binding of plastoquinone B (QB) within D1 protein of Photosystem II
Downstream events: Decrease, Photosynthesis
Taxa (evidence): Lemna minor (high)

Part of:
- Deposition of ionizing energy leading to population decline via inhibition of photosynthesis (AOP 386, as key event)
- Oxygen-evolving complex damage leading to population decline via inhibition of photosynthesis (AOP 389, as key event)
- Binding to plastoquinone B site leading to decreased population growth rate via photosystem II inhibition (AOP 567, as key event)

How it works:
The decreased Photosystem II efficiency describes a reduction in the capacity of Photosystem II to convert absorbed light energy into chemical energy, typically quantified as a decline in the maximum or effective quantum yield of PSII (e.g. Fv/Fm or ΦPSII). This impairment reflects disturbances in PSII reaction centers and/or associated electron transport components, resulting in reduced linear electron flow and a consequent limitation in the production of ATP and NADPH required for downstream photosynthetic processes (Maxwell & Johnson, 2000; Baker, 2008).

How it is measured or detected:
Decreased Photosystem II (PSII) efficiency can be quantified using a suite of complementary physiological and biochemical methods that assess the functional status of PSII reaction centers and associated electron transport processes. The most widely applied approach is chlorophyll fluorescence analysis, particularly the measurement of the maximum quantum yield of PSII (Fv/Fm), which provides a sensitive, non-invasive indicator of PSII photochemical efficiency and photoinhibitory damage (Maxwell and Johnson, 2000; Xia et al., 2023). Pulse-amplitude-modulated (PAM) fluorometry and related modulated fluorescence techniques allow both dark-adapted and light-adapted measurements, enabling assessment of effective PSII quantum yield and dynamic responses to stressors.
PSII efficiency can also be evaluated through measurements of photosynthetic oxygen evolution rates, typically using polarographic oxygen electrodes with leaf discs, algal cultures, or isolated chloroplasts. These measurements directly reflect the functional integrity of the PSII water-splitting complex and downstream electron transport capacity (DELIEU and WALKER, 1981). Reductions in oxygen evolution are indicative of impaired PSII activity and reduced photochemical performance.
At the molecular and mechanistic level, degradation or modification of the D1 protein of PSII can be assessed to support evidence of PSII damage. The D1 protein is a primary target of photodamage and herbicide interaction, and increased D1 turnover or instability is closely linked to declines in PSII efficiency (Alfonso et al., 1996). Together, chlorophyll fluorescence parameters, oxygen evolution measurements, and D1 protein degradation assays provide robust and mechanistically informative lines of evidence for identifying and quantifying decreases in Photosystem II efficiency.

Taxonomic applicability:
The key event “decreased Photosystem II efficiency” is broadly applicable across oxygenic photosynthetic organisms that rely on PSII-mediated light reactions, including higher plants, macroalgae, microalgae, and cyanobacteria. The underlying structure and function of PSII, as well as the photochemical principles captured by chlorophyll fluorescence parameters (e.g. Fv/Fm) and oxygen evolution, are highly conserved across these taxa, supporting cross-species relevance of this KE.
This KE is particularly applicable in studies assessing the effects of stressors that directly or indirectly interfere with PSII function, such as photosystem II–inhibiting herbicides, compounds targeting the D1 protein or the QB binding site, excess light, UV radiation, nutrient limitation, and other environmental stressors that induce photoinhibition or disrupt electron transport. It is most reliably measured under controlled laboratory or semi-controlled conditions where light history, acclimation status, and physiological state of the test organism can be standardized.
The domain of applicability is strongest for acute to sub-chronic exposures where changes in PSII efficiency precede downstream effects on carbon fixation, growth, and biomass production. While the KE is highly sensitive and diagnostically informative at the cellular and organelle level, its interpretation at higher levels of biological organization (e.g. whole-plant productivity or ecosystem-level responses) requires integration with additional endpoints to account for compensatory mechanisms such as energy dissipation, PSII repair, and alternative electron transport pathways.

References:
Alfonso, M., Pueyo, J.J., Gaddour, K., Etienne, A.-L., Kirilovsky, D. and Picorel, R. (1996). Induced new mutation of D1 serine-268 in soybean photosynthetic cell cultures produced atrazine resistance, increased stability of S2QB− and S3QB− states, and increased sensitivity to light stress. Plant Physiology, 112(4), 1499–1508.
DELIEU, T. and WALKER, D.A. (1981). Polarographic measurement of photosynthetic oxygen evolution by leaf discs. New Phytologist, 89(2), 165–178.
Maxwell, K. and Johnson, G.N. (2000). Chlorophyll fluorescence—a practical guide. Journal of Experimental Botany, 51(345), 659–668.
Xia, Q., Tang, H., Fu, L., Tan, J., Govindjee and Guo, Y. (2023). Determination of Fv/Fm from chlorophyll a fluorescence without dark adaptation by an LSSVM model. Plant Phenomics, 5, 0034.